Pyridoxine 5'-phosphate biosynthesis in Erwinia tasmaniensis (strain DSM 17950 / CFBP 7177 / CIP 109463 / NCPPB 4357 / Et1/99)

Class: Cofactor biosynthesis

Sub-pathway: pyridoxine 5'-phosphate from D-erythrose 4-phosphate
Step 1 of 5: D-erythrose-4-phosphate dehydrogenase, gene epd (ETA_28150), UniProt B2VF24, EC 1.2.1.72
  D-erythrose 4-phosphate + NAD(+) + H2O = 4-phospho-D-erythronate + NADH + 2 H(+) [RHEA:12056]
  Location: Cytoplasm
  Function: Catalyzes the NAD-dependent conversion of D-erythrose 4-phosphate to 4-phosphoerythronate.
  Evidence for the pathway: by sequence model
Step 3 of 5: Phosphoserine aminotransferase, gene serC (ETA_21450), UniProt B2VC80, EC 2.6.1.52
  O-phospho-L-serine + 2-oxoglutarate = 3-phosphooxypyruvate + L-glutamate [RHEA:14329]
  4-(phosphooxy)-L-threonine + 2-oxoglutarate = (R)-3-hydroxy-2-oxo-4-phosphooxybutanoate + L-glutamate [RHEA:16573]
  Cofactors: pyridoxal 5'-phosphate
  Location: Cytoplasm
  Function: Catalyzes the reversible conversion of 3-phosphohydroxypyruvate to phosphoserine and of 3-hydroxy-2-oxo-4-phosphonooxybutanoate to phosphohydroxythreonine.
  Evidence for the pathway: by sequence model
Step 4 of 5: 4-hydroxythreonine-4-phosphate dehydrogenase, gene pdxA (ETA_07250), UniProt B2VGP9, EC 1.1.1.262
  4-(phosphooxy)-L-threonine + NAD(+) = 3-amino-2-oxopropyl phosphate + CO2 + NADH [RHEA:32275]
  Cofactors: Zn(2+), Mg(2+), Co(2+)
  Location: Cytoplasm
  Function: Catalyzes the NAD(P)-dependent oxidation of 4-(phosphooxy)-L-threonine (HTP) into 2-amino-3-oxo-4-(phosphooxy)butyric acid which spontaneously decarboxylates to form 3-amino-2-oxopropyl phosphate (AHAP).
  Evidence for the pathway: by sequence model
